Pathway: CMP-3-deoxy-D-manno-octulosonate biosynthesis
Organism: Vibrio cholerae serotype O1 (strain ATCC 39541 / Classical Ogawa 395 / O395)

Class: Nucleotide-sugar biosynthesis

Sub-pathway: CMP-3-deoxy-D-manno-octulosonate from 3-deoxy-D-manno-octulosonate and CTP
Step 1 of 1: 3-deoxy-manno-octulosonate cytidylyltransferase, gene kdsB (VC0395_A1466), UniProt A5F726, EC 2.7.7.38
  3-deoxy-alpha-D-manno-oct-2-ulosonate + CTP = CMP-3-deoxy-beta-D-manno-octulosonate + diphosphate [RHEA:23448]
  Location: Cytoplasm
  Function: Activates KDO (a required 8-carbon sugar) for incorporation into bacterial lipopolysaccharide in Gram-negative bacteria.
  Evidence for the pathway: by sequence model
